Enzyme: PDK3
Species: Rattus norvegicus
Database: iPTMnet
Note: the organism is that of the substrates

Substrates (phosphorylation sites) (1):
- Pdha1 (pyruvate dehydrogenase E1 subunit alpha 1): S293 (UniProt); S300 (UniProt); PMID 19341700
